Pathway figure: Schematic illustration of the major HBV factors and corresponding targets, by which HBV modulates the TGF‐B signaling pathway
Paper: Viruses as key modulators of the TGF‐β pathway; a double‐edged sword involved in cancer. Habibollah Mirzaei, et al. Rev Med Virol. 2018 Mar;28(2):e1967. PMC7169117, F3
Candidate Homo sapiens genes, from OCR of the figure and alias matching: SMAD7, SMAD4, MAPK8, MAPK9, MAPK10, EGR1, EGR2, EGR3, EGR4

Caption: A schematic illustration of the major HBV factors and corresponding targets, by which HBV modulates the TGF‐β signaling pathway
